Schematic drawing representing the proposed role of pericardial adipose tissue–derived leptin in myocardial apoptosis of obese rats
Pericardial Adipose Tissue–Derived Leptin Promotes Myocardial Apoptosis in High‐Fat Diet–Induced Obese Rats Through Janus Kinase 2/Reactive Oxygen Species/Na+/K+‐ATPase Signaling Pathway. Ping Wang, et al. J Am Heart Assoc. 2021 Sep 21;10(18):e021369. PMC8649551, F7

Akt indicates protein kinase B; JAK2, Janus kinase 2; PI3K, phosphoinositide 3‐kinase; ROS, reactive oxygen species; and STAT3, signal transducer and activator of transcription 3.
